1-(9Z-octadecenoyl)-sn-glycero-3-phosphocholine(out) + H(+)(out) = 1-(9Z-octadecenoyl)-sn-glycero-3-phosphocholine(in) + H(+)(in)
Rhea reaction RHEA:74411

Left side:
- 1-(9Z-octadecenoyl)-sn-glycero-3-phosphocholine [1-O-oleoyl-sn-glycero-3-phosphocholine] (outside): CHEBI:28610; formula C26H52NO7P, charge 0; SMILES CCCCCCCC/C=C\CCCCCCCC(=O)OC[C@@H](O)COP(=O)([O-])OCC[N+](C)(C)C
- H(+) [hydron] (outside): CHEBI:15378; formula H, charge 1; SMILES [H+]
Right side:
- 1-(9Z-octadecenoyl)-sn-glycero-3-phosphocholine [1-O-oleoyl-sn-glycero-3-phosphocholine] (inside): CHEBI:28610; formula C26H52NO7P, charge 0; SMILES CCCCCCCC/C=C\CCCCCCCC(=O)OC[C@@H](O)COP(=O)([O-])OCC[N+](C)(C)C
- H(+) [hydron] (inside): CHEBI:15378; formula H, charge 1; SMILES [H+]
Reaction SMILES (left to right): CCCCCCCC/C=C\CCCCCCCC(=O)OC[C@@H](O)COP(=O)([O-])OCC[N+](C)(C)C.[H+]>>CCCCCCCC/C=C\CCCCCCCC(=O)OC[C@@H](O)COP(=O)([O-])OCC[N+](C)(C)C.[H+]
Status: approved, transport across a membrane, chemically balanced.
Specific form of: a 1-acyl-sn-glycero-3-phosphocholine(out) + H(+)(out) = a 1-acyl-sn-glycero-3-phosphocholine(in) + H(+)(in) (RHEA:74435)

Enzymes curated in Swiss-Prot (4 proteins, 4 organisms):
- Homo sapiens (Human): SPNS1, Protein spinster homolog 1 (Q9H2V7; experimental; PMID:36161949, PMID:37075117)
- Mus musculus (Mouse): Spns1, Protein spinster homolog 1 (Q8R0G7; experimental; PMID:36161949)
- Bos taurus (Bovine): SPNS1, Protein spinster homolog 1 (Q08DX7; by similarity)
- Rattus norvegicus (Rat): Spns1, Protein spinster homolog 1 (Q2YDU8; by similarity)

Literature: PMID:36161949
